Candidate Homo sapiens genes, from OCR of the figure and alias matching: WDTC1, PAEP, MAL

Caption: Metabolic pathways involved in glycerol utilization by A. succinogenes NJ113. Dashed lines: 1,3-PD pathway (absent in A. succinogenes). Black lines: DHAP pathway (present in A. succinogenes). Abbreviation: 3HPA, 3-hydroxypropionaldehyde; 1,3-PD, 1,3-propanediol; G3P, glyceraldehyde-3-phosphate; DHA, dihydroxyacetone; DHAP, dihydroxyacetone phosphate; FUM, fumarate; SUCC, succinate. Adapted from []
Paper: Microbial fuel cell-assisted utilization of glycerol for succinate production by mutant of Actinobacillus succinogenes. Tianwen Zheng, et al. Biotechnol Biofuels. 2021;14:23. PMC7811241, Fig. 1
Pathway figure: Metabolic pathways involved in glycerol utilization by A
